# Vatalanib (USAN/INN)
KEGG drug D06285

## Properties
- Formula: C20H15ClN4
- Exact mass: 346.0985
- Mol weight: 346.81

## Efficacy
- Antineoplastic, Angiogenesis inhibitor, Receptor tyrosine kinase inhibitor

## Targets
- PDGFRB
- VEGFR1 (FLT1)
- VEGFR2 (KDR)
- VEGFR3 (FLT4)
- KIT (CD117)

## Pathways of the targets
- MAPK signaling pathway (hsa04010)
- PI3K-Akt signaling pathway (hsa04151)
- VEGF signaling pathway (hsa04370)
- Pathways in cancer (hsa05200)

## Interactions
- Drug interaction

## Class
- Antineoplastic
- DG01918  Tyrosine kinase inhibitor
- DG01917  Receptor tyrosine kinase inhibitor

## Classification
- Drug groups > Antineoplastic > DG01918  Tyrosine kinase inhibitor > DG01917  Receptor tyrosine kinase inhibitor
- Target-based classification of drugs > Protein kinases > Receptor tyrosine kinases (RTK) > PDGFR family > PDGFRB
- Target-based classification of drugs > Protein kinases > Receptor tyrosine kinases (RTK) > PDGFR family > KIT (CD117)
- Target-based classification of drugs > Protein kinases > Receptor tyrosine kinases (RTK) > VEGFR family > VEGFR1 (FLT1)
- Target-based classification of drugs > Protein kinases > Receptor tyrosine kinases (RTK) > VEGFR family > VEGFR2 (KDR)
- Target-based classification of drugs > Protein kinases > Receptor tyrosine kinases (RTK) > VEGFR family > VEGFR3 (FLT4)

## Cross-references
- CAS: 212141-54-3
- PubChem: 47207942
- ChEBI: 90620
- LigandBox: D06285
